Arsenicals
Magallana angulata, Comparative Toxicogenomics Database, MeSH D001152

Effects on cell and tissue processes:
- [Arsenicals co-treated with Protons] results in increased glutathione derivative biosynthetic process, in Tissues (PMID 26760276)
- Arsenicals results in increased glutathione derivative biosynthetic process, in Tissues (PMID 26760276)
- [Arsenicals co-treated with Protons] results in decreased one-carbon metabolic process, in Tissues (PMID 26760276)
- Arsenicals results in decreased one-carbon metabolic process, in Tissues (PMID 26760276)
- Arsenicals results in increased positive regulation of alkaline phosphatase activity, in Tissues (PMID 26760276)
